Rhamnolipid synthesis in Pseudomonas aeruginosa UCBPP-PA14
Subsystem of Pseudomonas aeruginosa UCBPP-PA14 (BioModels MODEL2106110001), a genome-scale metabolic model of Pseudomonas aeruginosa UCBPP-PA14. It holds 3 reactions and 3 genes.

1. rhamnosyltransferase chain B
   2 H+ + dTDP-4-oxo-L-rhamnose + 3-hydroxydecanoyl-3-hydroxydecanoate ⇌ dTDP + L-rhamnosyl-3-hydroxydecanoyl-3-hydroxydecanoate  (cytosol)
   Genes: rhlB

2. rhamnosyltransferase 2
   2 H+ + dTDP-4-oxo-L-rhamnose + L-rhamnosyl-3-hydroxydecanoyl-3-hydroxydecanoate ⇌ dTDP + L-rhamnosyl-Lrhamnosyl-3-hydroxydecanoyl-3-hydroxydecanoate  (cytosol)
   Genes: rhlC

3. rhamnosyltransferase chain A
   CoA + (R)-3-Hydroxydecanoyl-[acyl-carrier protein] ⇌ (S)-Hydroxydecanoyl-CoA + ACP  (cytosol)
   Genes: rhlA

Genes: rhlC, rhlB, rhlA